# Mastadenovirus pre-histone-like nucleoprotein
KEGG ortholog K26009
Symbol: L2

## Pathways
  Virion - Adenovirus (map03267)

## Functional classification
  KEGG Orthology (KO) > Brite Hierarchies > Viral protein families > Viral proteins
  Viral proteins > dsDNA viruses > Human adenovirus

## References
  Ishiko H et al. Novel human adenovirus causing nosocomial epidemic keratoconjunctivitis. J Clin Microbiol 46:2002-8 (2008) doi:10.1128/JCM.01835-07
  Johnson JS et al. Adenovirus protein VII condenses DNA, represses transcription, and associates with transcriptional activator E1A. J Virol 78:6459-68 (2004) doi:10.1128/JVI.78.12.6459-6468.2004
